MNXR159668: Monogalactosyldiacylglycerol synthase(14:0/16:3(6Z,9Z,12Z))

Reaction: 1,2-Diacyl-sn-glycerol(14:0/16:3(6Z,9Z,12Z)) (MNXM1091501) + UDP-alpha-D-galactose (MNXM1104754) = 1,2-Diacyl-3-O-galactosyl-sn-glycerol(14:0/16:3(6Z,9Z,12Z)) (MNXM1093365) + UDP (MNXM1102128)
Not balanced or not checked.
Compounds:
- 1,2-Diacyl-sn-glycerol(14:0/16:3(6Z,9Z,12Z)) (MNXM1091501; biggM:12dgr140163n4)
- UDP-alpha-D-galactose (MNXM1104754; chebi:66914), C15H22N2O17P2, charge -2, SMILES O=C1C=CN([C@@H]2O[C@H](COP(=O)([O-])OP(=O)([O-])O[C@H]3O[C@H](CO)[C@H](O)[C@H](O)[C@H]3O)[C@@H](O)[C@H]2O)C(=O)N1
- 1,2-Diacyl-3-O-galactosyl-sn-glycerol(14:0/16:3(6Z,9Z,12Z)) (MNXM1093365; biggM:mgdg140163n4)
- UDP (MNXM1102128; chebi:58223), C9H11N2O12P2, charge -3, SMILES O=C1C=CN([C@@H]2O[C@H](COP(=O)([O-])OP(=O)([O-])[O-])[C@@H](O)[C@H]2O)C(=O)N1

The same reaction in each source database:
- BiGG MGDGS_MYRS_HDTE_h (Monogalactosyldiacylglycerol synthase(14:0/16:3(6Z,9Z,12Z))): H+ + UDP C9H11N2O12P2 + 1,2-Diacyl-3-O-galactosyl-sn-glycerol(14:0/16:3(6Z,9Z,12Z)) = UDPgalactose + 1,2-Diacyl-sn-glycerol(14:0/16:3(6Z,9Z,12Z))
